Reaction: NADH + 2 H(+) + salicylate + O2 = CO2 + catechol + NAD(+) + H2O
Mass and charge balanced.
Compounds:
- NADH (MNXM10; chebi:57945), C21H27N7O14P2, charge -2, SMILES NC(=O)C1=CN([C@@H]2O[C@H](COP(=O)([O-])OP(=O)([O-])OC[C@H]3O[C@@H](N4C=NC5=C4N=CN=C5N)[C@H](O)[C@@H]3O)[C@@H](O)[C@H]2O)C=CC1
- H(+) (MNXM1; mnx:PROTON), H, charge 1, SMILES [H+]
- salicylate (MNXM730078; chebi:30762), C7H5O3, charge -1, SMILES O=C([O-])C1=C(O)C=CC=C1
- O2 (MNXM735438; chebi:15379), O2, charge 0, SMILES O=O
- CO2 (MNXM13; chebi:16526), CO2, charge 0, SMILES O=C=O
- catechol (MNXM731896; chebi:18135), C6H6O2, charge 0, SMILES OC1=CC=CC=C1O
- NAD(+) (MNXM8; chebi:57540), C21H26N7O14P2, charge -1, SMILES NC(=O)C1=CC=C[N+]([C@@H]2O[C@H](COP(=O)([O-])OP(=O)([O-])OC[C@H]3O[C@@H](N4C=NC5=C4N=CN=C5N)[C@H](O)[C@@H]3O)[C@@H](O)[C@H]2O)=C1
- H2O (WATER; mnx:WATER), H2O, charge 0, SMILES [H]O[H]

The same reaction in each source database:
- BiGG: CO2 CO2 + H2O H2O + Nicotinamide adenine dinucleotide + Catechol = 2 H+ + Nicotinamide adenine dinucleotide - reduced + O2 O2 + Salicylate
- KEGG: Salicylate + Oxygen + NADH + H+ <=> Catechol + CO2 + NAD+ + H2O
- MetaCyc: 2 H+ + salicylate + dioxygen + NADH => catechol + CO2 + H2O + NAD+
- Rhea: salicylate + NADH + O2 + 2 H(+) = catechol + CO2 + NAD(+) + H2O
- ModelSEED: NADH + O2 + 2 H+ + SALC = H2O + NAD + CO2 + Catechol
- VMH: O2 + h + Nicotinamide adenine dinucleotide - reduced + Salicylic acid, o-Hydroxybenzoic acid => Water + Nicotinamide adenine dinucleotide + Carbon dioxide + Catechol

Names: Salicylate NADH oxygen oxidoreductase 1-hydroxylating; salicylate,NADH:oxygen oxidoreductase (1-hydroxylating, decarboxylating); R00818; R_salicylate_NADH_oxygen_oxidoreductase_1_hydroxylating__decarboxylating_; salicylate 1-hydroxylase; salicylate 1-monooxygenase; salicylate hydroxylase; salicylate hydroxylase (decarboxylating); salicylate monooxygenase; salicylate,NADH:oxygen oxidoreductase (1-hydroxylating,; R_salicylate_NADH_oxygen_oxidoreductase__1_hydroxylating__decarboxylating_; R_R00818_p
EC numbers: 1.14.13.1 (salicylate 1-monooxygenase)
Source identifiers: BiGG SALCOD, KEGG R00818, MetaCyc SALICYLATE-1-MONOOXYGENASE-RXN, Rhea 11004, ModelSEED rxn00589, ModelSEED rxn31404, VMH SALCACDi
MetaNetX MNXR106704
